Rbck1 (RanBP-type and C3HC4-type zinc finger containing 1)
Mus musculus, PhosphoSitePlus regulatory sites

Protein type: EC 6.3.2.-; Ligase; UBIQUITIN LIGASE; Ubiquitin conjugating system; Ubiquitin ligase
UniProt: Q9WUB0

Modified sites with a known effect (1):
- T207 phosphorylation: CTFINKPtRPGCEMC | function: molecular association, regulation; protein conformation | protein binding: ubiquitin (disrupted) | PMID 37595872
